PARP12 (poly (ADP-ribose) polymerase family, member 12)
Signalling relations curated in SPIKE. Organism: Homo sapiens.

- Upstream: MYC inhibits (-) PARP12 by transcription regulation. MYC putative target genes [Zeller 2006, PMID 17093053]
- Interacts with: BCL6 (Y2H) [PMID 17145710]